SBML model, repository sybila/bn-ck-analysis: BT474 Breast Cell Line Long-term ErbB Network

Publication: PMID 24970389

Background Despite promising progress in targeted breast cancer therapy, drug resistance remains challenging. The monoclonal antibody drugs trastuzumab and pertuzumab as well as the small molecule inhibitor erlotinib were designed to prevent ErbB-2 and ErbB-1 receptor induced deregulated protein signalling, contributing to tumour progression. The oncogenic potential of ErbB receptors unfolds in case of overexpression or mutations. Dimerisation with other receptors allows to bypass pathway blockades. Our intention is to reconstruct the ErbB network to reveal resistance mechanisms. We used longitudinal proteomic data of ErbB receptors and downstream targets in the ErbB-2 amplified breast cancer cell lines BT474, SKBR3 and HCC1954 treated with erlotinib, trastuzumab or pertuzumab, alone or combined, up to 60 minutes and 30 hours, respectively. In a Boolean modelling approach, signalling networks were reconstructed based on these data in a cell line and time course specific manner, including prior literature knowledge. Finally, we simulated network response to inhibitor combinations to detect signalling nodes reflecting growth inhibition. Results The networks pointed to cell line specific activation patterns of the MAPK and PI3K pathway. In BT474, the PI3K signal route was favoured, while in SKBR3, novel edges highlighted MAPK signalling. In HCC1954, the inferred edges stimulated both pathways. For example, we uncovered feedback loops amplifying PI3K signalling, in line with the known trastuzumab resistance of this cell line. In the perturbation simulations on the short-term networks, we analysed ERK1/2, AKT and p70S6K. The results indicated a pathway specific drug response, driven by the type of growth factor stimulus. HCC1954 revealed an edgetic type of PIK3CA-mutation, contributing to trastuzumab inefficacy. Drug impact on the AKT and ERK1/2 signalling axes is mirrored by effects on RB and RPS6, relating to phenotypic events like cell growth or proliferation. Therefore, we additionally analysed RB and RPS6 in the long-term networks. Conclusions We derived protein interaction models for three breast cancer cell lines. Changes compared to the common reference network hint towards individual characteristics and potential drug resistance mechanisms. Simulation of perturbations were consistent with the experimental data, confirming our combined reverse and forward engineering approach as valuable for drug discovery and personalised medicine.

Compartments: extracellular; cytosol

Species
- stimulus: symbol S_13; in extracellular; fixed. Stimulatory node for the models from the paper [1].
- pertuzumab: symbol S_16; in extracellular; fixed. Drug pertuzumab
- erlotinib: symbol S_19; in extracellular; fixed. Drug erlotinib
- trastuzumab: symbol S_22; in extracellular; fixed. Drug trastuzumab
- PTEN: symbol S_1; in cytosol; initial 0; levels 0-1. PTEN = phosphatase and tensin homolog UniProt ID: P60484 Gene Name: PTEN Gene ID: 5
- RPS6: symbol S_2; in cytosol; initial 0; levels 0-1. 40S ribosomal protein S6 UniProt ID: P62753 Gene Name: RPS6 Gene ID: 6194
- ERK1_2: symbol S_3; in cytosol; initial 0; levels 0-1. Mitogen-activated protein kinase 3 (ERK1) UniProt ID: P27361 Gene Name: MAPK1 Gene ID: 55
- p38: symbol S_4; in cytosol; initial 0; levels 0-1. MAPK11 = mitogen-activated protein kinase 11 UniProt ID: Q15759 Gene Name: MAPK11
- p53: symbol S_5; in cytosol; initial 0; levels 0-1. TP53 = tumor protein p53 UniProt ID: P04637 Gene Name: TP53 Gene ID: 7157
- ERBB1: symbol S_6; in cytosol; initial 0; levels 0-1. Epidermal growth factor receptor
- cRAF: symbol S_7; in cytosol; initial 0; levels 0-1. RAF proto-oncogene serine/threonine-protein kinase aka proto-oncogene c-RAF UniProt ID: P04049
- BAX: symbol S_8; in cytosol; initial 0; levels 0-1. BAX represents BAX (or BAK) activation by insertion into the outer membrane of mitochondria and oligomerization [1]. BCL2-associated X protein [
- GSK3a_b: symbol S_9; in cytosol; initial 0; levels 0-1. Glycogen synthase kinase-3 beta UniProt ID: P49841 Glycogen synthase kinase-3 alpha UniProt ID: P49840
- PRAS: symbol S_10; in cytosol; initial 0; levels 0-1. Proline-rich AKT1 substrate 1 UniProt ID: Q96B36
- TSC2: symbol S_11; in cytosol; initial 0; levels 0-1
- ERBB3: symbol S_12; in cytosol; initial 0; levels 0-1. v-erb-b2 erythroblastic leukemia viral oncogene homolog 3 (avian) Receptor tyrosine-protein kinase erbB-3
- cJUN: symbol S_14; in cytosol; initial 0; levels 0-1. v-jun sarcoma virus 17 oncogene homolog UniProt ID: P05412 Gene Name: JUN Gene ID: 3725
- FoxO1_3a: symbol S_15; in cytosol; initial 0; levels 0-1. FoxO1 mutant 3a UniProt ID: Q12778 Gene Name: FoxO1 Gene ID: 2308
- CyclinB1: symbol S_17; in cytosol; initial 0; levels 0-1. G2/mitotic-specific cyclin-B1 UniProt ID: P14635
- Nfkb: symbol S_18; in cytosol; initial 0; levels 0-1. nuclear factor of kappa light polypeptide gene enhancer in B-cells 1 & RELA
- AKT: symbol S_20; in cytosol; initial 0; levels 0-1. v-akt murine thymoma viral oncogene homolog 1 [Homo sap
- RB: symbol S_21; in cytosol; initial 0; levels 0-1. Retinoblastoma 1 UniProt ID: P06400 Gene Name: RB1 Gene ID: 5925
- ERBB2: symbol S_23; in cytosol; initial 0; levels 0-1. v-erb-b2 erythroblastic leukemia viral oncogene homolog 2, neuro/glioblastoma derived oncogene homolog (avian)
- CyclinD1: symbol S_24; in cytosol; initial 0; levels 0-1
- p70S6K: symbol S_25; in cytosol; initial 0; levels 0-1. Ribosomal protein S6 kinase, 70kDa, polypeptide 1 UniProt ID: P23443

Logical rules
- PTEN: level 1 if S_1 = 1 and not (S_9 = 1); otherwise 0
   inputs: PTEN (activates), GSK3a_b (inhibits)
   PTEN positively regulates itself [1]. GSK3a_b inhibits PTEN [1, 2].
- RPS6: level 1 if S_25 = 1 or S_2 = 1; otherwise 0
   inputs: RPS6 (activates), p70S6K (activates)
   RPS6 activates itself [1]. p70s6k activates RPS6 [1, 2].
- ERK1_2: level 1 if S_7 = 1 or S_3 = 1; otherwise 0
   inputs: ERK1_2 (activates), cRAF (activates)
   ERK1_2 positively regulates itself [1]. cRAF positively regulates ERK1_2 [1, 2, 3].
- p38: level 1 if S_4 = 1 or S_20 = 1; otherwise 0
   inputs: AKT (activates), p38 (activates)
   p38 positively regulates itself [1]. AKT positively regulates p38 [1, 2].
- p53: level 1 if S_17 = 1 or S_1 = 1 or S_21 = 1 or S_4 = 1 or S_5 = 1 or S_13 = 1; otherwise 0
   inputs: PTEN (activates), CyclinB1 (activates), p53 (activates), stimulus (activates), p38 (activates), RB (activates)
   CyclinB1 activates p53 [1, 2]. p38activates p53 [1, 3]. p53 activates itself [1]. PTEN activates p53 [1, 4]. RB activates p53 [1, 5]. Stimulus activates p53 [1].
- ERBB1: level 1 if S_13 = 1 and not (S_19 = 1 or S_16 = 1) or S_6 = 1 and not (S_19 = 1 or S_16 = 1); otherwise 0
   inputs: ERBB1 (activates), pertuzumab (inhibits), stimulus (activates), erlotinib (inhibits)
   ERBB1 positively regulates itself [1]. Stimulus activates ERBB1 [1]. Erlotinib inhibits ERBB1 [1, 2]. Pertuzumab inhibits ERBB1 [1, 3, 4].
- cRAF: level 1 if S_7 = 1 and not (S_3 = 1) or S_6 = 1 and not (S_3 = 1) or S_23 = 1 and not (S_3 = 1); otherwise 0
   inputs: ERBB1 (activates), ERK1_2 (inhibits), cRAF (activates), ERBB2 (activates)
   cRAF activates itself [1]. ERBB1 activates cRAF [1, 3, 4]. ERBB2 activates cRAF [1, 3, 4, 5]. ERK1_2 inhibits cRAF [1, 2].
- BAX: level 1 if S_8 = 1; otherwise 0
   inputs: BAX (activates)
   BAX activates itself [1].
- GSK3a_b: level 1 if S_9 = 1 or S_24 = 1 or S_5 = 1; otherwise 0
   inputs: p53 (activates), CyclinD1 (activates), GSK3a_b (activates)
   GSK3a_b self-regulates [1]. CyclinD1 activates GSK3a_b [1]. p53 activates G
- PRAS: level 1 if S_10 = 1 and not (S_20 = 1); otherwise 0
   inputs: AKT (inhibits), PRAS (activates)
   PRAS positively regulates itself [1]. AKT inhibits PRAS [1, 2]
- TSC2: level 1 if S_11 = 1 and not (S_9 = 1 or S_3 = 1 or S_20 = 1); otherwise 0
   inputs: ERK1_2 (inhibits), AKT (inhibits), TSC2 (activates), GSK3a_b (inhibits)
   TSC2 positively regulates itself [1]. GSK3a_b inhibits TSC2 [1, 2]. AKT inhibits TSC2 [1, 2, 3]. ERK1_2 inhibits TSC2 [1, 4]
- ERBB3: level 1 if S_12 = 1 and not (S_16 = 1 or S_19 = 1 or S_1 = 1) or S_13 = 1 and not (S_16 = 1 or S_19 = 1 or S_1 = 1) or S_2 = 1 and not (S_16 = 1 or S_19 = 1 or S_1 = 1); otherwise 0
   inputs: PTEN (inhibits), RPS6 (activates), pertuzumab (inhibits), stimulus (activates), erlotinib (inhibits), ERBB3 (activates)
   ERBB3 positively regulates itself [1]. Stimulus positively regulates ERBB3 [1]. RPS6 positively regulates ERBB3 [1]. Erlotinib inhibits ERBB3 [1, 2, 3]. Pertuzumab inhibits ERBB3 [1, 4]. PTEN inhibits ERBB3 [1].
- cJUN: level 1 if S_14 = 1 and not (S_9 = 1); otherwise 0
   inputs: GSK3a_b (inhibits), cJUN (activates)
   cJUN activates itself [1]. GSK3a_b inhibits cJUN [1, 2]
- FoxO1_3a: level 1 if S_15 = 1 and not (S_20 = 1); otherwise 0
   inputs: FoxO1_3a (activates), AKT (inhibits)
   FoxO1_3a self-regulates [1]. AKT inhibits FoxO1_3a [1, 2, 3].
- CyclinB1: level 1 if S_17 = 1 and not (S_5 = 1) or S_6 = 1 and not (S_5 = 1) or S_12 = 1 and not (S_5 = 1); otherwise 0
   inputs: ERBB1 (activates), CyclinB1 (activates), p53 (inhibits), ERBB3 (activates)
   CyclinB1 activates itself [1]. ERBB1 positively regulates CyclinB1 [1]. ERBB3 positively regulates CyclinB1 [1]. p53 inhibits CyclinB1 [1, 2].
- Nfkb: level 1 if S_18 = 1; otherwise 0
   inputs: Nfkb (activates)
   Nfkb positively regulates itself [1].
- AKT: level 1 if S_6 = 1 and not (S_1 = 1) or S_20 = 1 and not (S_1 = 1) or S_12 = 1 and not (S_1 = 1) or S_23 = 1 and not (S_1 = 1); otherwise 0
   inputs: ERBB1 (activates), PTEN (inhibits), AKT (activates), ERBB2 (activates), ERBB3 (activates)
   AKT activates AKT [1]. ERBB1 activates AKT [1, 2, 3]. ERBB2 activates AKT [1, 4, 5, 6, 7]. ERBB3 activates AKT [1, 6, 7, 8, 9]. PTEN inhibits AKT [1, 10].
- RB: level 1 if S_18 = 1 and not (S_24 = 1) or S_21 = 1 and not (S_24 = 1); otherwise 0
   inputs: CyclinD1 (inhibits), Nfkb (activates), RB (activates)
   RB activates itself [1]. Nfkb activates Rb [1]. CyclinD1 inhibits Rb [1, 2]
- ERBB2: level 1 if S_13 = 1 and not (S_19 = 1 or S_16 = 1 or S_22 = 1) or S_23 = 1 and not (S_19 = 1 or S_16 = 1 or S_22 = 1); otherwise 0
   inputs: trastuzumab (inhibits), pertuzumab (inhibits), stimulus (activates), erlotinib (inhibits), ERBB2 (activates)
   ERBB2 positively regulates itself [1]. Stimulus positively regulates ERBB2 [1]. Erlotinib inhibits ERBB2 [1, 2, 3]. Pertuzumab inhibits ERBB2 [1, 4]. Trastuzumab inhibits ERBB2 [1, 4].
- CyclinD1: level 1 if S_3 = 1 and not (S_9 = 1) or S_2 = 1 and not (S_9 = 1) or S_24 = 1 and not (S_9 = 1) or S_20 = 1 and not (S_9 = 1); otherwise 0
   inputs: ERK1_2 (activates), RPS6 (activates), CyclinD1 (activates), AKT (activates), GSK3a_b (inhibits)
   AKT activates CyclinD1 [1, 2, 3]. ERK1_2 activates CyclinD1 [1, 4]. Cyclin D self-regulates [1]. GSKa_b activates CyclinD1 [1, 3]. RPS6 activates CyclinD1 [1]
- p70S6K: level 1 if S_25 = 1 and not (S_11 = 1 or S_10 = 1 or S_18 = 1) or S_3 = 1 and not (S_11 = 1 or S_10 = 1 or S_18 = 1); otherwise 0
   inputs: ERK1_2 (activates), Nfkb (inhibits), p70S6K (activates), TSC2 (inhibits), PRAS (inhibits)
   ERK1_2 activates p70s6k [1, 2]. p70s6k activates itself [1]. Nfkb inhibits p70s6k [1]. PRAS inhibits p70s6k [1, 3, 4]. TSC2 inhibits p70s6k [1, 5].